MNXR149770: D-glyceraldehyde-3-phosphate:ferredoxin oxidoreductase

Reaction: D-glyceraldehyde 3-phosphate (MNXM1372045) + an oxidized ferredoxin [iron-sulfur] cluster (MNXM178) + H2O (WATER) = a reduced ferredoxin [iron-sulfur] cluster (MNXM169) + (2R)-3-phosphoglycerate (MNXM727604)
Not balanced or not checked.
Compounds:
- D-glyceraldehyde 3-phosphate (MNXM1372045; chebi:59776), C3H5O6P, charge -2, SMILES O=C[C@H](O)COP(=O)([O-])[O-]
- an oxidized ferredoxin [iron-sulfur] cluster (MNXM178; metacycM:Oxidized-ferredoxins), Fe2S2*8, charge 2, SMILES [*][*][Fe+3]1([*][*])[S-2][Fe+3]([*][*])([*][*])[S-2]1
- H2O (WATER; mnx:WATER), H2O, charge 0, SMILES [H]O[H]
- a reduced ferredoxin [iron-sulfur] cluster (MNXM169; metacycM:Reduced-ferredoxins), Fe2S2*8, charge 1, SMILES [*][*][Fe+2]1([*][*])[S-2][Fe+3]([*][*])([*][*])[S-2]1
- (2R)-3-phosphoglycerate (MNXM727604; chebi:58272), C3H4O7P, charge -3, SMILES O=C([O-])[C@H](O)COP(=O)([O-])[O-]
EC numbers: 1.2.7.5 (aldehyde ferredoxin oxidoreductase); 1.2.7.6 (glyceraldehyde-3-phosphate dehydrogenase (ferredoxin))

The same reaction in each source database:
- ModelSEED rxn07191 (D-glyceraldehyde-3-phosphate:ferredoxin oxidoreductase; R07159): H2O + Glyceraldehyde3-phosphate + Oxidizedferredoxin = 3 H+ + 3-Phosphoglycerate + Reducedferredoxin
